casticin
Rattus norvegicus, Comparative Toxicogenomics Database, MeSH C054133

Interactions in context:
- casticin inhibits the reaction [IL1B protein results in decreased expression of ACAN mRNA] (PMID 38309612)
- casticin inhibits the reaction [IL1B protein results in decreased expression of ACAN protein] (PMID 38309612)
- casticin inhibits the reaction [IL1B protein results in increased expression of ADAMTS4 mRNA] (PMID 38309612)
- casticin inhibits the reaction [IL1B protein results in increased expression of ADAMTS4 protein] (PMID 38309612)
- casticin inhibits the reaction [IL1B protein results in increased expression of ADAMTS5 mRNA] (PMID 38309612)
- casticin inhibits the reaction [IL1B protein results in increased expression of ADAMTS5 protein] (PMID 38309612)
- casticin inhibits the reaction [IL1B protein results in increased phosphorylation of AKT1 protein] (PMID 38309612)
- casticin inhibits the reaction [IL1B protein results in increased expression of BAX protein] (PMID 38309612)
- casticin inhibits the reaction [IL1B protein results in decreased expression of BCL2 protein] (PMID 38309612)
- casticin inhibits the reaction [IL1B protein results in increased cleavage of CASP3 protein] (PMID 38309612)
- casticin inhibits the reaction [IL1B protein results in increased cleavage of CASP8 protein] (PMID 38309612)
- casticin inhibits the reaction [IL1B protein results in decreased expression of COL2A1 mRNA] (PMID 38309612)
- casticin inhibits the reaction [IL1B protein results in decreased expression of COL2A1 protein] (PMID 38309612)
- casticin inhibits the reaction [IL1B protein results in increased expression of HIF1A protein] (PMID 38309612)
- casticin inhibits the reaction [IL1B protein results in increased expression of MMP13 mRNA] (PMID 38309612)
- casticin inhibits the reaction [IL1B protein results in increased expression of MMP13 protein] (PMID 38309612)
- casticin inhibits the reaction [IL1B protein results in increased expression of MMP9 mRNA] (PMID 38309612)
- casticin inhibits the reaction [IL1B protein results in increased expression of MMP9 protein] (PMID 38309612)
- casticin inhibits the reaction [IL1B protein results in increased expression of NOS2 mRNA] (PMID 38309612)
- casticin inhibits the reaction [IL1B protein results in increased expression of NOS2 protein] (PMID 38309612)
- casticin inhibits the reaction [IL1B protein results in increased expression of PTGS2 mRNA] (PMID 38309612)
- casticin inhibits the reaction [IL1B protein results in increased expression of PTGS2 protein] (PMID 38309612)
- casticin inhibits the reaction [IL1B protein results in increased secretion of IL1B protein] (PMID 38309612)
- casticin inhibits the reaction [IL1B protein results in increased secretion of IL6 protein] (PMID 38309612)
- casticin inhibits the reaction [IL1B protein results in increased secretion of TNF protein] (PMID 38309612)

Effects on cell and tissue processes:
- casticin inhibits the reaction [IL1B protein results in increased apoptotic process], in Knee, Cartilage, Chondrocytes, Cells, Cultured (PMID 38309612)
- casticin inhibits the reaction [IL1B protein results in decreased cell population proliferation], in Knee, Cartilage, Chondrocytes, Cells, Cultured (PMID 38309612)
- casticin inhibits the reaction [IL1B protein results in decreased cellular metabolic process], in Knee, Cartilage, Chondrocytes, Cells, Cultured (PMID 38309612)
